Rhd (MGI:MGI:1202882)
GO-CAM causal activity model. Organism: Mus musculus.

Annotated activities:
- Rhd acts causally upstream of or within multicellular organismal-level iron ion homeostasis [PMID 19807729]
- Rhd acts causally upstream of or within erythrocyte development [PMID 19807729]
- Rhd acts causally upstream of or within ammonium transmembrane transport [PMID 19807729]
Other statements:
- Rhd (located in membrane (part of erythrocyte)) [PMID 10329015]
- Rhd (located in membrane) [PMID 12459264]